L-arginine biosynthesis in Roseobacter denitrificans (strain ATCC 33942 / OCh 114) (Erythrobacter sp. (strain OCh 114)) (Roseobacter denitrificans)

Class: Amino-acid biosynthesis

Sub-pathway: L-arginine from L-ornithine and carbamoyl phosphate
Step 1 of 3: Ornithine carbamoyltransferase, gene argF (RD1_1677), UniProt Q169P2, EC 2.1.3.3
  carbamoyl phosphate + L-ornithine = L-citrulline + phosphate + H(+) [RHEA:19513]
  Location: Cytoplasm
  Evidence for the pathway: by sequence model
Step 2 of 3: Argininosuccinate synthase, gene argG (RD1_0417), UniProt Q16D10, EC 6.3.4.5
  L-citrulline + L-aspartate + ATP = 2-(N(omega)-L-arginino)succinate + AMP + diphosphate + H(+) [RHEA:10932]
  Location: Cytoplasm
  Evidence for the pathway: by sequence model
Step 3 of 3: Argininosuccinate lyase, gene argH (RD1_1591), UniProt Q169X5, EC 4.3.2.1
  2-(N(omega)-L-arginino)succinate = fumarate + L-arginine [RHEA:24020]
  Location: Cytoplasm
  Evidence for the pathway: by sequence model

Sub-pathway: N(2)-acetyl-L-ornithine from L-glutamate
Step 2 of 4: Acetylglutamate kinase, gene argB (RD1_1452), UniProt Q16AA4, EC 2.7.2.8
  N-acetyl-L-glutamate + ATP = N-acetyl-L-glutamyl 5-phosphate + ADP [RHEA:14629]
  Location: Cytoplasm
  Evidence for the pathway: by sequence model
Step 3 of 4: N-acetyl-gamma-glutamyl-phosphate reductase, gene argC (RD1_3227), UniProt Q163W4, EC 1.2.1.38
  N-acetyl-L-glutamate 5-semialdehyde + phosphate + NADP(+) = N-acetyl-L-glutamyl 5-phosphate + NADPH + H(+) [RHEA:21588]
  Location: Cytoplasm
  Function: Catalyzes the NADPH-dependent reduction of N-acetyl-5-glutamyl phosphate to yield N-acetyl-L-glutamate 5-semialdehyde.
  Evidence for the pathway: by sequence model
